Organism: Homo sapiens
Source: CollecTRI2
Regulator class: transcription cofactor
Content: signed links from curated resources and from text mining of abstracts (ExTRI2); counts in brackets are statements of an increase or a decrease

Activated targets (21):
- CFLAR (CASP8 and FADD like apoptosis regulator): ExTRI2 (2 up, 0 down); PMID 34693625
- BCL2 (BCL2 apoptosis regulator): ExTRI2; PMID 35321563
- BAX (BCL2 associated X, apoptosis regulator): ExTRI2; PMID 34490482, 19705920
- ATRIP (ATR interacting protein): ExTRI2; PMID 34490482
- CD274 (CD274 molecule): ExTRI2 (4 up, 0 down); PMID 34251713, 37906282
- TMEM176B (transmembrane protein 176B): ExTRI2; PMID 29466738
- ABCB1 (ATP binding cassette subfamily B member 1): ExTRI2; PMID 31870774
- TGFB1 (transforming growth factor beta 1): ExTRI2; PMID 30367150
- MYC (MYC proto-oncogene, bHLH transcription factor): ExTRI2; PMID 30015413
- CXCL8 (C-X-C motif chemokine ligand 8): ExTRI2 (2 up, 0 down); PMID 26794446
- HIF1A (hypoxia inducible factor 1 subunit alpha): ExTRI2 (7 up, 0 down); PMID 30367150, 33363466, 37906282, 32029898
- CEBPB (CCAAT enhancer binding protein beta): ExTRI2; PMID 26794446
- VPS35 (VPS35 retromer complex component): ExTRI2; PMID 36137350
- TP53 (tumor protein p53): ExTRI2, GOA, SIGNOR (5 up, 1 down); PMID 17938203, 34490482, 19705920
- CCND1 (cyclin D1): ExTRI2 (2 up, 0 down); PMID 29466738
- EXO1 (exonuclease 1): ExTRI2; PMID 34490482
- VEGFA (vascular endothelial growth factor A): ExTRI2; PMID 30367150
- CASP3 (caspase 3): ExTRI2; PMID 34490482
- EPO (erythropoietin): ExTRI2; PMID 30367150
- BACH1 (BTB domain and CNC homolog 1): ExTRI2; PMID 34490482
- IL6 (interleukin 6): ExTRI2; PMID 26794446

Repressed targets (7):
- ASCL2 (achaete-scute family bHLH transcription factor 2): ExTRI2 (0 up, 2 down); PMID 35660018
- CDKN1A (cyclin dependent kinase inhibitor 1A): ExTRI2; PMID 32968449
- EGLN1 (egl-9 family hypoxia inducible factor 1): ExTRI2; PMID 37906282
- MYH11 (myosin heavy chain 11): ExTRI2; PMID 35321563
- NEAT1 (nuclear paraspeckle assembly transcript 1): ExTRI2 (1 up, 1 down); PMID 31870774
- SYK (spleen associated tyrosine kinase): ExTRI2; PMID 31644907
- TXK (TXK tyrosine kinase): ExTRI2; PMID 31644907

Targets with no sign in the literature, given a positive sign by the database's default rules (10):
- BRCA2 (BRCA2 DNA repair associated): ExTRI2; PMID 32010626
- CCNB1 (cyclin B1): ExTRI2; PMID 34512018
- CDK1 (cyclin dependent kinase 1): ExTRI2; PMID 34512018
- FANCD2 (FA complementation group D2): ExTRI2; PMID 32010626
- FANCL (FA complementation group L): ExTRI2; PMID 32010626
- MDM2 (MDM2 proto-oncogene): ExTRI2; PMID 19705920
- NANOG (Nanog homeobox): ExTRI2; PMID 36499566
- PALB2 (partner and localizer of BRCA2): ExTRI2; PMID 32010626
- RAD51 (RAD51 recombinase): ExTRI2; PMID 32010626
- USP22 (ubiquitin specific peptidase 22): ExTRI2; PMID 32968449

Regulator: BCLAF1 (BCL2 associated transcription factor 1)
